Reaction: 2-Oxoglutarate + (S)-3-Hydroxybutanoate <-> Acetoacetate + (R)-2-Hydroxyglutarate (SABIO-RK)
KEGG Reaction: R03225
MetaNetX Reaction: MNXR108031
Rhea Reaction: 23051 23050 23048 23049
MetaCyc Reaction: HYDROXYACID-OXOACID-TRANSHYDROGENASE-RXN

Rattus norvegicus: hydroxyacid-oxoacid transhydrogenase (EC 1.1.99.24), Adhfe1 (Q4QQW3). Source: Isolation and characterization of a hydroxyacid-oxoacid transhydrogenase from rat kidney mitochondria (PMID 3182820).
  2-Oxoglutarate + (S)-3-Hydroxybutanoate => Acetoacetate + (R)-2-Hydroxyglutarate; tissue kidney; rate law Michaelis-Menten; pH 7, 37 °C; concentration(2-Oxoglutarate) 0.005 M, Km((S)-3-Hydroxybutanoate) 0.003 M, concentration((S)-3-Hydroxybutanoate) 0 to 0.005 M